mycolipanoate synthase
Rhea reaction RHEA:50344

Enzyme classification: EC 2.3.1.252, mycolipanoate synthase
Equation: holo-[mycolipanoate synthase] + a long-chain fatty acyl-CoA + 3 (S)-methylmalonyl-CoA + 6 NADPH + 9 H(+) = long-chain mycolipanoyl-[mycolipanoate synthase] + 3 CO2 + 6 NADP(+) + 4 CoA + 3 H2O
Left side:
- holo-[mycolipanoate synthase]: GENERIC:12617; reactive part O-(pantetheine-4'-phosphoryl)-L-serine residue (CHEBI:64479)
- a long-chain fatty acyl-CoA [long-chain fatty acyl-CoA(4−)]: CHEBI:83139; formula C22H31N7O17P3SR, charge -4; SMILES *C(=O)SCCNC(=O)CCNC(=O)[C@H](O)C(C)(C)COP(=O)([O-])OP(=O)([O-])OC[C@H]1O[C@@H](n2cnc3c(N)ncnc32)[C@H](O)[C@@H]1OP(=O)([O-])[O-]
- 3 x (S)-methylmalonyl-CoA [(S)-methylmalonyl-CoA(5−)]: CHEBI:57327; formula C25H35N7O19P3S, charge -5; SMILES C[C@@H](C(=O)[O-])C(=O)SCCNC(=O)CCNC(=O)[C@H](O)C(C)(C)COP(=O)([O-])OP(=O)([O-])OC[C@H]1O[C@@H](n2cnc3c(N)ncnc32)[C@H](O)[C@@H]1OP(=O)([O-])[O-]
- 6 x NADPH [NADPH(4−)]: CHEBI:57783; formula C21H26N7O17P3, charge -4; SMILES NC(=O)C1=CN([C@@H]2O[C@H](COP(=O)([O-])OP(=O)([O-])OC[C@H]3O[C@@H](n4cnc5c(N)ncnc54)[C@H](OP(=O)([O-])[O-])[C@@H]3O)[C@@H](O)[C@H]2O)C=CC1
- 9 x H(+) [hydron]: CHEBI:15378; formula H, charge 1; SMILES [H+]
Right side:
- long-chain mycolipanoyl-[mycolipanoate synthase]: GENERIC:12618; reactive part O-(S-[2S,4S,6S]-2,4,6-trimethyl-very-long-chain fatty acyl-pantetheine-4'-phosphoryl)serine residue (CHEBI:132361)
- 3 x CO2 [carbon dioxide]: CHEBI:16526; formula CO2, charge 0; SMILES O=C=O
- 3 x H2O [water]: CHEBI:15377; formula H2O, charge 0; SMILES O
- 6 x NADP(+) [NADP(3−)]: CHEBI:58349; formula C21H25N7O17P3, charge -3; SMILES NC(=O)c1ccc[n+]([C@@H]2O[C@H](COP(=O)([O-])OP(=O)([O-])OC[C@H]3O[C@@H](n4cnc5c(N)ncnc54)[C@H](OP(=O)([O-])[O-])[C@@H]3O)[C@@H](O)[C@H]2O)c1
- 4 x CoA [coenzyme A(4−)]: CHEBI:57287; formula C21H32N7O16P3S, charge -4; SMILES CC(C)(COP(=O)([O-])OP(=O)([O-])OC[C@H]1O[C@@H](n2cnc3c(N)ncnc32)[C@H](O)[C@@H]1OP(=O)([O-])[O-])[C@@H](O)C(=O)NCCC(=O)NCCS
Reaction SMILES (left to right): *N[C@@H](COP(=O)([O-])OCC(C)(C)[C@@H](O)C(=O)NCCC(=O)NCCS)C(*)=O.*C(=O)SCCNC(=O)CCNC(=O)[C@H](O)C(C)(C)COP(=O)([O-])OP(=O)([O-])OC[C@H]1O[C@@H](N2C=NC3=C2N=CN=C3N)[C@H](O)[C@@H]1OP(=O)([O-])[O-].C[C@@H](C(=O)[O-])C(=O)SCCNC(=O)CCNC(=O)[C@H](O)C(C)(C)COP(=O)([O-])OP(=O)([O-])OC[C@H]1O[C@@H](N2C=NC3=C2N=CN=C3N)[C@H](O)[C@@H]1OP(=O)([O-])[O-].C[C@@H](C(=O)[O-])C(=O)SCCNC(=O)CCNC(=O)[C@H](O)C(C)(C)COP(=O)([O-])OP(=O)([O-])OC[C@H]1O[C@@H](N2C=NC3=C2N=CN=C3N)[C@H](O)[C@@H]1OP(=O)([O-])[O-].C[C@@H](C(=O)[O-])C(=O)SCCNC(=O)CCNC(=O)[C@H](O)C(C)(C)COP(=O)([O-])OP(=O)([O-])OC[C@H]1O[C@@H](N2C=NC3=C2N=CN=C3N)[C@H](O)[C@@H]1OP(=O)([O-])[O-].NC(=O)C1=CN([C@@H]2O[C@H](COP(=O)([O-])OP(=O)([O-])OC[C@H]3O[C@@H](N4C=NC5=C4N=CN=C5N)[C@H](OP(=O)([O-])[O-])[C@@H]3O)[C@@H](O)[C@H]2O)C=CC1.NC(=O)C1=CN([C@@H]2O[C@H](COP(=O)([O-])OP(=O)([O-])OC[C@H]3O[C@@H](N4C=NC5=C4N=CN=C5N)[C@H](OP(=O)([O-])[O-])[C@@H]3O)[C@@H](O)[C@H]2O)C=CC1.NC(=O)C1=CN([C@@H]2O[C@H](COP(=O)([O-])OP(=O)([O-])OC[C@H]3O[C@@H](N4C=NC5=C4N=CN=C5N)[C@H](OP(=O)([O-])[O-])[C@@H]3O)[C@@H](O)[C@H]2O)C=CC1.NC(=O)C1=CN([C@@H]2O[C@H](COP(=O)([O-])OP(=O)([O-])OC[C@H]3O[C@@H](N4C=NC5=C4N=CN=C5N)[C@H](OP(=O)([O-])[O-])[C@@H]3O)[C@@H](O)[C@H]2O)C=CC1.NC(=O)C1=CN([C@@H]2O[C@H](COP(=O)([O-])OP(=O)([O-])OC[C@H]3O[C@@H](N4C=NC5=C4N=CN=C5N)[C@H](OP(=O)([O-])[O-])[C@@H]3O)[C@@H](O)[C@H]2O)C=CC1.NC(=O)C1=CN([C@@H]2O[C@H](COP(=O)([O-])OP(=O)([O-])OC[C@H]3O[C@@H](N4C=NC5=C4N=CN=C5N)[C@H](OP(=O)([O-])[O-])[C@@H]3O)[C@@H](O)[C@H]2O)C=CC1.[H+].[H+].[H+].[H+].[H+].[H+].[H+].[H+].[H+]>>*C[C@H](C)C[C@H](C)C[C@H](C)C(=O)SCCNC(=O)CCNC(=O)[C@H](O)C(C)(C)COP(=O)([O-])OC[C@H](N*)C(*)=O.O=C=O.O=C=O.O=C=O.NC(=O)C1=CC=C[N+]([C@@H]2O[C@H](COP(=O)([O-])OP(=O)([O-])OC[C@H]3O[C@@H](N4C=NC5=C4N=CN=C5N)[C@H](OP(=O)([O-])[O-])[C@@H]3O)[C@@H](O)[C@H]2O)=C1.NC(=O)C1=CC=C[N+]([C@@H]2O[C@H](COP(=O)([O-])OP(=O)([O-])OC[C@H]3O[C@@H](N4C=NC5=C4N=CN=C5N)[C@H](OP(=O)([O-])[O-])[C@@H]3O)[C@@H](O)[C@H]2O)=C1.NC(=O)C1=CC=C[N+]([C@@H]2O[C@H](COP(=O)([O-])OP(=O)([O-])OC[C@H]3O[C@@H](N4C=NC5=C4N=CN=C5N)[C@H](OP(=O)([O-])[O-])[C@@H]3O)[C@@H](O)[C@H]2O)=C1.NC(=O)C1=CC=C[N+]([C@@H]2O[C@H](COP(=O)([O-])OP(=O)([O-])OC[C@H]3O[C@@H](N4C=NC5=C4N=CN=C5N)[C@H](OP(=O)([O-])[O-])[C@@H]3O)[C@@H](O)[C@H]2O)=C1.NC(=O)C1=CC=C[N+]([C@@H]2O[C@H](COP(=O)([O-])OP(=O)([O-])OC[C@H]3O[C@@H](N4C=NC5=C4N=CN=C5N)[C@H](OP(=O)([O-])[O-])[C@@H]3O)[C@@H](O)[C@H]2O)=C1.NC(=O)C1=CC=C[N+]([C@@H]2O[C@H](COP(=O)([O-])OP(=O)([O-])OC[C@H]3O[C@@H](N4C=NC5=C4N=CN=C5N)[C@H](OP(=O)([O-])[O-])[C@@H]3O)[C@@H](O)[C@H]2O)=C1.CC(C)(COP(=O)([O-])OP(=O)([O-])OC[C@H]1O[C@@H](N2C=NC3=C2N=CN=C3N)[C@H](O)[C@@H]1OP(=O)([O-])[O-])[C@@H](O)C(=O)NCCC(=O)NCCS.CC(C)(COP(=O)([O-])OP(=O)([O-])OC[C@H]1O[C@@H](N2C=NC3=C2N=CN=C3N)[C@H](O)[C@@H]1OP(=O)([O-])[O-])[C@@H](O)C(=O)NCCC(=O)NCCS.CC(C)(COP(=O)([O-])OP(=O)([O-])OC[C@H]1O[C@@H](N2C=NC3=C2N=CN=C3N)[C@H](O)[C@@H]1OP(=O)([O-])[O-])[C@@H](O)C(=O)NCCC(=O)NCCS.CC(C)(COP(=O)([O-])OP(=O)([O-])OC[C@H]1O[C@@H](N2C=NC3=C2N=CN=C3N)[C@H](O)[C@@H]1OP(=O)([O-])[O-])[C@@H](O)C(=O)NCCC(=O)NCCS.[H]O[H].[H]O[H].[H]O[H]
Status: approved, chemically balanced.
Cross-references: MetaCyc RXN-17254

Enzymes curated in Swiss-Prot (1 proteins, 1 organisms):
- Mycobacterium tuberculosis (strain ATCC 25618 / H37Rv): msl3, Mycolipanoate synthase (A0A089QRB9; curator inference; PMID:12207710)

Literature: PMID:11278910, PMID:12207710
